MNXR162414: Poly-?-1,6-N-acetyl-D-glucosamine synthase

Reaction: Poly-?-1,6-N-acetyl-D-glucosamine + UDP = UDP-N-acetyl-alpha-D-glucosamine
Not balanced or not checked.

The same reaction in each source database:
- BiGG PUACGAMS (Poly-?-1,6-N-acetyl-D-glucosamine synthase): UDP-N-acetyl-D-glucosamine = UDP C9H11N2O12P2 + Poly-?-1,6-N-acetyl-D-glucosamine
